# somaliensene B synthase
EC 4.2.3.217
Class: Lyases > Carbon-oxygen lyases > Acting on phosphates
Systematic name: geranylfarnesyl-diphosphate diphosphate-lyase (cyclizing, (-)-somaliensene B-forming)
Also called: stsC (gene name)

Reaction:
  geranylfarnesyl diphosphate = (-)-somaliensene B + diphosphate

Reactions in KEGG:
  all-trans-Pentaprenyl diphosphate <=> (-)-Somaliensene B + Diphosphate (R13232)

Substrates:
  geranylfarnesyl diphosphate

Products:
  (-)-somaliensene B; diphosphate

Comment:
  A sesterterpenoid synthase enzyme isolated from the bacterium Streptomyces somaliensis. The enzyme also produces somaliensene A (cf. EC 4.2.3.216, somaliensene A synthase).

Orthologs:
  somaliensene A/B synthase (stsC, K27204)

History:
  EC 4.2.3.217 created 2023

References:
  Yang Y et al. Identification and Characterization of a Membrane-Bound Sesterterpene Cyclase from Streptomyces somaliensis. J Nat Prod 81:1089-1092 (2018) PMID:29553734
